# DNA-3-methyladenine glycosylase
KEGG ortholog K03652
Symbol: MPG
EC: 3.2.2.21

Pathways:
- Base excision repair (map03410)

Functional classification:
- KEGG Orthology (KO) > Brite Hierarchies > Protein families: genetic information processing > DNA repair and recombination proteins
- Enzymes > 3. Hydrolases > 3.2  Glycosylases > 3.2.2  Hydrolysing N-glycosyl compounds > 3.2.2.21  DNA-3-methyladenine glycosylase II
- DNA repair and recombination proteins > Eukaryotic type > SSBR (single strand breaks repair) > BER (base exicision repair) > DNA glycosylases
- DNA repair and recombination proteins > Prokaryotic type > SSBR (single strand breaks repair) > BER (base exicision repair) > DNA glycosylases

Genes in model organisms:
- Homo sapiens (human): MPG
- Mus musculus (house mouse): Mpg
- Arabidopsis thaliana (thale cress): AT3G12040
- Bacillus subtilis subsp. subtilis 168: yxlJ
- Rattus norvegicus (rat): Mpg
- Danio rerio (zebrafish): mpg
- Oryza sativa japonica (Japanese rice): 4330890
- Mycobacterium tuberculosis H37Rv: mpg
- Pseudomonas aeruginosa PAO1: PA4010

Cross-references:
- COG: COG2094
- GO: 0003905

References:
- Admiraal SJ and O'Brien PJ. DNA-N-glycosylases process novel O-glycosidic sites in DNA. Biochemistry 52:4066-74 (2013) doi:10.1021/bi400218j
